ADP-L-glycero-beta-D-manno-heptose biosynthesis in Neisseria gonorrhoeae

Class: Nucleotide-sugar biosynthesis

Sub-pathway: ADP-L-glycero-beta-D-manno-heptose from D-glycero-beta-D-manno-heptose 7-phosphate
Step 4 of 4: ADP-L-glycero-D-manno-heptose-6-epimerase, gene hldD, UniProt Q51061, EC 5.1.3.20
  ADP-D-glycero-beta-D-manno-heptose = ADP-L-glycero-beta-D-manno-heptose [RHEA:17577]
  Cofactors: NADP(+)
  Evidence for the pathway: by sequence model
